# CCR4-NOT transcription complex subunit 4 (gene CNOT4, UniProt O95628, HMDBP09284, locus 7q22-qter); also called CCR4-associated factor 4, E3 ubiquitin-protein ligase CNOT4, Potential transcriptional repressor NOT4Hp

Organism: Homo sapiens
Type: enzyme
EC: 2.3.2.27
Location: Cytoplasm (Probable); Nucleus (Probable)
General function: Involved in nucleotide binding
Specific function: Has E3 ubiquitin ligase activity. The CCR4-NOT complex functions as general transcription regulation complex
Domains: RRM_1 (PF00076)

## Associated metabolites
Adenosine monophosphate; Pyrophosphate; Adenosine triphosphate; Phosphate

## Gene Ontology
Function: protein binding; nucleic acid binding; ion binding; zinc ion binding; transition metal ion binding; nucleotide binding; binding; metal ion binding; cation binding

## References
PMID 14702039, PMID 15489334, PMID 18669648, PMID 19690332, PMID 17525332, PMID 12853948, PMID 15001359, PMID 10637334, PMID 11823428, PMID 11087754